Reaction: Reduced acceptor + barbituric acid = uracil + Acceptor + H2O
Not balanced or not checked.
Compounds:
- Reduced acceptor (MNXM1102419; keggC:C00030)
- barbituric acid (MNXM1105970; chebi:16294), C4H4N2O3, charge 0, SMILES O=C1CC(=O)NC(=O)N1
- uracil (MNXM1368456; chebi:17568), C4H4N2O2, charge 0, SMILES O=C1C=CNC(=O)N1
- Acceptor (MNXM8975; keggC:C00028)
- H2O (WATER; mnx:WATER), H2O, charge 0, SMILES [H]O[H]

The same reaction in each source database:
- KEGG: Uracil + Acceptor + H2O <=> Barbiturate + Reduced acceptor

Names: uracil:acceptor oxidoreductase; uracil/thymine dehydrogenase
EC numbers: 1.17.99.4 (uracil/thymine dehydrogenase)
Source identifiers: KEGG R00976
MetaNetX MNXR106769
